# DNA repair RAD52-like protein 1, mitochondrial
KEGG ortholog K26556
Symbol: RAD52-1

Functional classification
  KEGG Orthology (KO) > Brite Hierarchies > Protein families: genetic information processing > DNA repair and recombination proteins
  DNA repair and recombination proteins > Eukaryotic type > DSBR (double strand breaks repair) > HR (homologous recombination) > Rad52 family proteins

Genes in model organisms
  Arabidopsis thaliana (thale cress): RAD52-1
  Oryza sativa japonica (Japanese rice): 4325084

References
  Samach A et al. Identification of plant RAD52 homologs and characterization of the Arabidopsis thaliana RAD52-like genes. Plant Cell 23:4266-79 (2011) doi:10.1105/tpc.111.091744
